# L-aspartate 4-semialdehyde:1-deoxy-D-threo-hexo-2,5-diulose 6-phosphate methylglyoxaltransferase
KEGG reaction R08568

Equation
L-Aspartate 4-semialdehyde + 6-Deoxy-5-ketofructose 1-phosphate <=> 2-Amino-3,7-dideoxy-D-threo-hept-6-ulosonic acid + Hydroxypyruvaldehyde phosphate

Compounds
- L-Aspartate 4-semialdehyde (C00441, C4H7NO3)
- 6-Deoxy-5-ketofructose 1-phosphate (C16848, C6H11O8P)
- Hydroxypyruvaldehyde phosphate (C16849, C3H5O6P)
- 2-Amino-3,7-dideoxy-D-threo-hept-6-ulosonic acid (C16850, C7H13NO5)

Substrate-product pairs
- L-Aspartate 4-semialdehyde / 2-Amino-3,7-dideoxy-D-threo-hept-6-ulosonic acid (RC00721)
- 6-Deoxy-5-ketofructose 1-phosphate / Hydroxypyruvaldehyde phosphate (RC02301)

Pathways
- Phenylalanine, tyrosine and tryptophan biosynthesis (map00400)
- Metabolic pathways (map01100)
- Biosynthesis of secondary metabolites (map01110)

Enzymes
- 2-amino-3,7-dideoxy-D-threo-hept-6-ulosonate synthase (EC 2.2.1.10)

Orthologs
- fructose-bisphosphate aldolase / 2-amino-3,7-dideoxy-D-threo-hept-6-ulosonate synthase (K16306)

Comment
- possibly two-step reaction (aldehyde-lyase x2)

Cross-references
- RHEA: 25955

References
- Morar M et al. Structure of 2-amino-3,7-dideoxy-D-threo-hept-6-ulosonic acid synthase, a catalyst in the archaeal pathway for the biosynthesis of aromatic amino acids. Biochemistry 46:10562-71 (2007) PMID:17713928
